A drug

Properties:
- Formula: C6398H9908N1704O2020S44
- Exact mass: 144339.2672
- Mol weight: 144428.27
- Type: Peptide Monoclonal antibody
- Sequence: (Heavy chain) QVQLVQSGAE VKKPGASVKV SCKASGYTFT SYDISWVRQA PGQGLEWMGV IWTDGGTNYA QKLQGRVTMT TDTSTSTAYM ELRSLRSDDT AVYYCARDQR LYFDVWGQGT TVTVSSASTK GPSVFPLAPS SKSTSGGTAA LGCLVKDYFP EPVTVSWNSG ALTSGVHTFP AVLQSSGLYS LSSVVTVPSS SLGTQTYICN VNHKPSNTKV DKKVEPKSCD KTHTCPPCPA PELLGGPSVF LFPPKPKDTL MISRTPEVTC VVVDVSHEDP EVKFNWYVDG VEVHNAKTKP REEQYNSTYR VVSVLTVLHQ DWLNGKEYKC KVSNKALPAP IEKTISKAKG QPREPQVYTL PPSRDELTKN QVSLTCLVKG FYPSDIAVEW ESNGQPENNY KTTPPVLDSD GSFFLYSKLT VDKSRWQQGN VFSCSVMHEA LHNHYTQKSL SLSPGK (Light chain) DIQMTQSPSS LSASVGDRVT ITCRASEDVN TYVSWYQQKP GKAPKLLIYA ASNRYTGVPS RFSGSGSGTD FTLTISSLQP EDFATYYCQQ SFSYPTFGQG TKLEIKRTVA APSVFIFPPS DEQLKSGTAS VVCLLNNFYP REAKVQWKVD NALQSGNSQE SVTEQDSKDS TYSLSSTLTL SKADYEKHKV YACEVTHQGL SSPVTKSFNR GEC (Disulfide bridge: H22-H95, H143-H19, H219-L213, H225-H'225, H228-H'228, H260-H320, H366-H424, H'22-H'95, H'143-H'199, H'219-L'213, H'260-H'320, H'366-H'424, L23-L88, L133-L193, L'23-L'88, L'133-L'193)

Efficacy:
- Antineoplastic

Targets:
- CSF1R (FMS, CD115)

Pathways of the targets:
- Cytokine-cytokine receptor interaction (hsa04060)
- Osteoclast differentiation (hsa04380)
- Pathways in cancer (hsa05200)

This drug is Emactuzumab (USAN/INN).
KEGG drug D11234

Classification:
- Target-based classification of drugs > Signaling molecules and receptors > Cytokine receptors > CSF and other factor receptors > CSF1R (FMS, CD115)

Cross-references:
- CAS: 1448221-67-7
- PubChem: 384585212
